Type: protein
Organism: Homo sapiens

Curated causal relations that act on it:
1. IL17A (Interleukin-17A) up-regulates [this protein] by transcriptional regulation (indirect).
  Evidence (PMID 23332504; Homo sapiens): Specifically, il-17 suppresses klf15, a pro-adipogenic tf, and enhances expression of klf2 and [this protein], which are anti-adipogenic.
2. IL17A (Interleukin-17A) increases the expression of [this protein] by transcriptional regulation (indirect).
  Evidence (PMID 23332504; Homo sapiens): Specifically, il-17 suppresses klf15, a pro-adipogenic tf, and enhances expression of klf2 and [this protein], which are anti-adipogenic.

Regulated entity: KLF3
Identifier: P57682
Protein name: Krueppel-like factor 3